# speAB

Organism: Escherichia coli K-12 MG1655
Source: RegulonDB 14.5
Location: 3082877-3085911, reverse strand
Promoter sequences: the transcription start is the capital letter

Genes in order:
1. speA (b2938): biosynthetic arginine decarboxylase
2. speB (b2937): agmatinase

Transcription units:
- speB, from promoter speBp (sigma38), start -149 from speB, sequence gaactgcaacaacagttccttgaagagttcgaggcaggtttgtacggttatacttatcttGaagatgagtaagtcctgtgt. Weak evidence, PMID 2153656.
- speA, speB, from promoter speAp (sigma70), start -137 from speA, sequence ttctcgtggtttcgccgaactttcacacttacgttcggttatgtgcttaataatgttatgAaaaagaaaccggttgcgcag; repressed by PurR-hypoxanthine. Strong evidence, PMID 2153656.
